# elo-4, Protein ELO-4 (Caenorhabditis elegans)

Lipid-related gene in the LIPID MAPS Proteome Database (LMP007903). Gene ID 183367. UniProt Q03574.

Synonyms: CELE_C40H1.4
EC Number: 2.3.1.199
Catalytic Activity: A very-long-chain acyl-CoA + malonyl-CoA = CoA + a very-long-chain 3-oxoacyl-CoA + CO(2).
Function: Could be implicated in synthesis of very long chain fatty acids
Function: Could be implicated in synthesis of very long chain fatty acids. {ECO:0000250}.
Pathway: Lipid metabolism; fatty acid biosynthesis.
Similarity: Belongs to the ELO family
Similarity: Belongs to the ELO family. {ECO:0000305}.
Subcellular Location: Membrane {ECO:0000305}; Multi-pass membrane protein {ECO:0000305}.
Subcellular Location: Membrane ; Multi-pass membrane protein .
Reactome pathways: Activation of gene expression by SREBF (SREBP); Fatty acid, triacylglycerol, and ketone body metabolism; Fatty Acyl-CoA Biosynthesis; Metabolism; Metabolism of lipids and lipoproteins; Regulation of cholesterol biosynthesis by SREBP (SREBF); Synthesis of very long-chain fatty acyl-CoAs; Triglyceride Biosynthesis
GO function: transferase activity (IEA)
GO process: fatty acid biosynthetic process (IEA)
GO component: integral component of endoplasmic reticulum membrane (ISS)
Domains: ELO family